L-Rhamnonate (cpd01328) in ModelSEED biochemistry

formula C6H11O6, charge -1, mass 179.0; SMILES C[C@H](O)[C@H](O)[C@@H](O)[C@@H](O)C(=O)[O-]; InChIKey NBFWIISVIFCMDK-QMKXCQHVSA-M

Synonyms: 6-Deoxy-L-mannonic acid; L-rhamnonate anion; L-rhamnonate(1-)

KEGG C01934; MetaCyc L-RHAMNONATE; ChEBI 58118

Formed in:
- H2O + L-Rhamno-1,4-lactone => H+ + L-Rhamnonate (rxn02675, EC 3.1.1.65)
- H2O => L-Rhamnonate (rxn44967, EC 4.2.1.90)
Consumed in:
- L-Rhamnonate => H2O + 2-Dehydro-3-deoxy-L-rhamnonate (rxn02676, EC 4.2.1.90)